3 reactions in ModelSEED biochemistry, ordered through shared intermediates.

1. rxn24720 | RXN-8250.c | NADPH + H+ + Rattex => NADP + Dihydrocoumarin | EC 1.3.-.-
2. rxn02621 | Dihydrocoumarin lactonohydrolase | H2O + Dihydrocoumarin => H+ + Melilotate | EC 3.1.1.35
3. rxn45944 | unnamed reaction | NADPH + H+ + Rattex => NADP

These steps belong to the MetaCyc pathway coumarin metabolism (to melilotic acid).
Classes: Phenylpropanoid Derivative Degradation; Coumarin Biosynthesis; Phenolic Compound Degradation; Secondary Metabolite Degradation; Aromatic Compound Degradation; Phenylpropanoid Derivative Biosynthesis; Degradation/Utilization/Assimilation; Secondary Metabolite Biosynthesis